Cell type: Guard cells, floral abscission zone
Species: Arabidopsis thaliana
Database: GreenCells
Tissue: floral abscission zone

Published markers (5):
- ALMT12 (aluminum-activated, malate transporter 12): ALMT12; https://doi.org/10.1101/2022.07.14.500021
- AT5G65590 (Dof-type zinc finger DNA-binding family protein): SCAP1; https://doi.org/10.1101/2022.07.14.500021
- EPF1 (epidermal patterning factor 1): EPF1; https://doi.org/10.1101/2022.07.14.500021
- FMA (basic helix-loop-helix (bHLH) DNA-binding superfamily protein): FAMA; https://doi.org/10.1101/2022.07.14.500021
- MYB60 (myb domain protein 60): MYB60; https://doi.org/10.1101/2022.07.14.500021
